Organism: Escherichia coli K-12 MG1655
General function: positive regulation of cellular carbohydrate metabolic process
Specific function: Involved in glycogen synthesis. May be involved in glycogen priming.

Gene Ontology:
Function: glycogen biosynthetic process; negative regulation of bacterial-type flagellum-dependent cell motility; negative regulation of single-species biofilm formation on inanimate substrate; positive regulation of cellular carbohydrate metabolic process

Protein: Glycogen synthesis protein GlgS (glgS, b3049, UniProt P26649)